Causal activity model. Organism: Homo sapiens.

1. cytokine activity, enabled by IL6 [direct assay: PMID 12829785]
   input: IL6R [PMID 27893700]
   occurs in: extracellular region [PMID 11080265]
   part of: interleukin-6-mediated signaling pathway (part of T-helper 17 cell lineage commitment) [PMID 27893700]
   directly positively regulates (+) step 2 (IL6R cytokine receptor activity) [direct assay: PMID 12829785]
2. cytokine receptor activity, enabled by IL6R [direct assay: PMID 12829785]
   input: IL6ST [PMID 27893700]
   occurs in: plasma membrane (part of dendritic cell) [PMID 12829785]
   part of: interleukin-6-mediated signaling pathway (part of T-helper 17 cell lineage commitment) [PMID 27893700]
   directly positively regulates (+) step 3 (IL6ST protein tyrosine kinase activator activity) [direct assay: PMID 19915009]
3. protein tyrosine kinase activator activity, enabled by IL6ST [direct assay: PMID 19915009]
   input: JAK1 [PMID 8272873]
   occurs in: plasma membrane (part of CD4-positive helper T cell) [PMID 19915009]
   part of: interleukin-6-mediated signaling pathway (part of T-helper 17 cell lineage commitment) [PMID 27893700]
   directly positively regulates (+) step 7 (JAK1 protein tyrosine kinase activity) [direct assay: PMID 19915009]
4. protein-lysine-acetyltransferase activity, enabled by EP300 [direct assay: PMID 15919823, PMID 28262505]
   input: STAT3 [PMID 28262505]
   part of: positive regulation of T-helper 17 cell lineage commitment [PMID 28262505]
   provides input for step 5 (BRD2 acetylation-dependent protein binding) [direct assay: PMID 15919823, PMID 28262505]
5. acetylation-dependent protein binding, enabled by BRD2 [direct assay: PMID 28262505]
   input: STAT3 [PMID 28262505]
   part of: protein localization to chromatin (part of positive regulation of T-helper 17 cell lineage commitment) [PMID 28262505]
   directly positively regulates (+) step 8 (STAT3 DNA-binding transcription factor activity) [direct assay: PMID 28262505]
6. protein-lysine 6-oxidase activity, enabled by LOXL3 [direct assay: PMID 28065600]
   input: STAT3 [PMID 28065600]
   part of: negative regulation of T-helper 17 cell lineage commitment [PMID 28065600]
   directly negatively regulates (-) step 8 (STAT3 DNA-binding transcription factor activity) [direct assay: PMID 28065600]
7. protein tyrosine kinase activity, enabled by JAK1 [direct assay: PMID 8272873]
   input: STAT3 [PMID 8272873]
   occurs in: cytoplasmic side of plasma membrane (part of CD4-positive helper T cell) [PMID 8272873]
   part of: cell surface receptor signaling pathway via JAK-STAT (part of T-helper 17 cell lineage commitment) [PMID 8272873]
   directly positively regulates (+) step 8 (STAT3 DNA-binding transcription factor activity) [direct assay: PMID 19915009]
8. DNA-binding transcription factor activity, enabled by STAT3 [direct assay: PMID 17344214]
   input: SOCS3 [PMID 10359822]
   occurs in: nucleus (part of CD4-positive helper T cell) [PMID 31899195]
   part of: cell surface receptor signaling pathway via JAK-STAT (part of T-helper 17 cell lineage commitment) [PMID 8272873]
   indirectly positively regulates (+) step 9 (SOCS3 kinase inhibitor activity) [sequence similarity: PMID 10359822]
9. kinase inhibitor activity, enabled by SOCS3 [sequence similarity: PMID 12754505]
   input: JAK1 [PMID 12754505]
   occurs in: cytosol (part of CD4-positive helper T cell)
   part of: cell surface receptor signaling pathway via JAK-STAT (part of T-helper 17 cell lineage commitment) [PMID 12754505]
   directly negatively regulates (-) step 7 (JAK1 protein tyrosine kinase activity) [sequence similarity: PMID 12754505]

Gene products: BRD2, EP300, IL6, IL6R, IL6ST, JAK1, LOXL3, SOCS3, STAT3

Model: Regulation of T-helper 17 cell lineage commitment by acetylation and deacetylation of STAT3 (Human)